Organism: Rhizobium etli CFN 42
Source: RegPrecise 3
Regulator type: Transcription factor
Regulation mode: repressor
Size: 1 genes in 1 operons
Method: comparative genomics reconstruction; positions are relative to the first gene's start codon

Regulated operons:
Operon mntH
  Site: GTTGCGAATGACTTGCATT at -68 (score 5.7)
  mntH (RHE_CH00878): Manganese transport protein MntH

Regulon: Mur regulon
Biological process: Manganese homeostasis
Effector: Iron ion, (Fe2+)
Regulator family: FUR
Regulator locus tag: RHE_CH00378
Regulog: Mur - Rhizobiales
